# Siroheme biosynthesis, glutamyl-tRNA => siroheme
KEGG module M00846
Class: Pathway modules > Metabolism of cofactors and vitamins > Cofactor and vitamin metabolism

## Reaction steps
1. L-Glutamyl-tRNA(Glu) => (S)-4-Amino-5-oxopentanoate. L-Glutamyl-tRNA(Glu) + NADPH + H+ <=> (S)-4-Amino-5-oxopentanoate + tRNA(Glu) + NADP+ (R04109, EC 1.2.1.70); catalysed by glutamyl-tRNA reductase (hemA, K02492). Genes: Arabidopsis HEMA2, HEMA1, HEMA3; E. coli hemA.
2. (S)-4-Amino-5-oxopentanoate => 5-Aminolevulinate. 5-Aminolevulinate <=> (S)-4-Amino-5-oxopentanoate (R02272, EC 5.4.3.8); catalysed by glutamate-1-semialdehyde 2,1-aminomutase (hemL, K01845). Genes: Arabidopsis GSA2, GSA1; E. coli hemL.
3. 5-Aminolevulinate => Porphobilinogen. 2 5-Aminolevulinate <=> Porphobilinogen + 2 H2O (R00036, EC 4.2.1.24); catalysed by porphobilinogen synthase (hemB, ALAD, K01698). Genes: human ALAD; budding yeast HEM2; Arabidopsis hemb2, HEMB1; E. coli hemB.
4. Porphobilinogen => Hydroxymethylbilane. 4 Porphobilinogen + H2O <=> Hydroxymethylbilane + 4 Ammonia (R00084, EC 2.5.1.61); catalysed by hydroxymethylbilane synthase (hemC, HMBS, K01749). Genes: human HMBS; budding yeast HEM3; Arabidopsis HEMC; E. coli hemC.
5. Hydroxymethylbilane => Uroporphyrinogen III. Hydroxymethylbilane <=> Uroporphyrinogen III + H2O (R03165, EC 4.2.1.75); catalysed by uroporphyrinogen-III synthase (hemD, UROS, K01719), uroporphyrinogen III methyltransferase / synthase (cobA-hemD, K13542), uroporphyrinogen III methyltransferase / synthase (hemDX, K13543). Genes: human UROS; budding yeast HEM4; Arabidopsis HEMD; E. coli hemD.
6. Uroporphyrinogen III => Precorrin 2. 2 S-Adenosyl-L-methionine + Uroporphyrinogen III <=> 2 S-Adenosyl-L-homocysteine + Precorrin 2 (R03194, EC 2.1.1.107); catalysed by uroporphyrin-III C-methyltransferase (MET1, K00589), uroporphyrin-III C-methyltransferase / precorrin-2 dehydrogenase / sirohydrochlorin ferrochelatase (cysG, K02302), uroporphyrin-III C-methyltransferase (cobA, K02303), uroporphyrin-III C-methyltransferase (hemX, K02496), uroporphyrinogen III methyltransferase / synthase (cobA-hemD, K13542), uroporphyrinogen III methyltransferase / synthase (hemDX, K13543). Genes: budding yeast MET1; Arabidopsis UPM1; E. coli cysG, hemX.
7. Precorrin 2 => Sirohydrochlorin. Precorrin 2 + NAD+ <=> Sirohydrochlorin + NADH + H+ (R03947, EC 1.3.1.76); catalysed by uroporphyrin-III C-methyltransferase / precorrin-2 dehydrogenase / sirohydrochlorin ferrochelatase (cysG, K02302), precorrin-2 dehydrogenase / sirohydrochlorin ferrochelatase (MET8, K02304), precorrin-2 dehydrogenase (sirC, K24866). Genes: budding yeast MET8; E. coli cysG.
8. Sirohydrochlorin => Siroheme. Siroheme + 2 H+ <=> Fe2+ + Sirohydrochlorin (R02864, EC 4.99.1.4); catalysed by uroporphyrin-III C-methyltransferase / precorrin-2 dehydrogenase / sirohydrochlorin ferrochelatase (cysG, K02302), precorrin-2 dehydrogenase / sirohydrochlorin ferrochelatase (MET8, K02304), sirohydrochlorin ferrochelatase (sirB, K03794). Genes: budding yeast MET8; Arabidopsis SIRB; E. coli cysG.

## Required orthologs, block by block
1. glutamyl-tRNA reductase (hemA, K02492)
2. glutamate-1-semialdehyde 2,1-aminomutase (hemL, K01845)
3. porphobilinogen synthase (hemB, ALAD, K01698)
4. hydroxymethylbilane synthase (hemC, HMBS, K01749)
5. uroporphyrinogen-III synthase (hemD, UROS, K01719) or uroporphyrinogen III methyltransferase / synthase (cobA-hemD, K13542) or uroporphyrinogen III methyltransferase / synthase (hemDX, K13543)
6. uroporphyrin-III C-methyltransferase / precorrin-2 dehydrogenase / sirohydrochlorin ferrochelatase (cysG, K02302) or [complex of [uroporphyrin-III C-methyltransferase (MET1, K00589) or uroporphyrin-III C-methyltransferase (cobA, K02303) or uroporphyrin-III C-methyltransferase (hemX, K02496) or uroporphyrinogen III methyltransferase / synthase (cobA-hemD, K13542) or uroporphyrinogen III methyltransferase / synthase (hemDX, K13543)] + [precorrin-2 dehydrogenase / sirohydrochlorin ferrochelatase (MET8, K02304) or [complex of precorrin-2 dehydrogenase (sirC, K24866) + sirohydrochlorin ferrochelatase (sirB, K03794)]]]

## Logical definition
K02492 K01845 K01698 K01749 (K01719,K13542,K13543) (K02302,(K00589,K02303,K02496,K13542,K13543)+(K02304,(K24866+K03794)))

## Pathways
- Porphyrin metabolism (map00860)
- Metabolic pathways (map01100)
- Biosynthesis of secondary metabolites (map01110)
- Biosynthesis of cofactors (map01240)

## References
- Raux E et al. Identification and functional analysis of enzymes required for precorrin-2 dehydrogenation and metal ion insertion in the biosynthesis of sirohaem and cobalamin in Bacillus megaterium. Biochem J 370:505-16 (2003) doi:10.1042/BJ20021443
